# Lung diseases
Organism: Homo sapiens
Source: DisGeNet, disease

Members (49):
- A2M, ACE, ADGRE5, ADRA2B, ADRB2, AFF4, BST1, CCN2, CLEC4D, CLEC4E, CRHR2, CRISPLD2, FOXA2, GSTO1, HARS1, HIF1A, IGF1R, IGF2R, IL13, INSR, IRX1, IRX2, IRX3, IRX5, KIT, KLF2, LDHC, MMP8, MPO, NKX2-1, PCSK5, PDGFA, PDGFRA, PRKDC, PTGS2, PTH1R, PTHLH, SCGB1A1, SCNN1A, SCNN1B, SERPINA1, SFTPB, SOD2, SPRY2, STRA6, TGFB1, TNF, UCN3, VEGFA